Haiman2020 Functional enzyme states in the E.coli glycolytic proteome metabolic model (BioModels MODEL2012150003): PGMi enzyme module reactions
Organism: Escherichia coli
3 reactions and 1 gene.

1. PGMi1
   E_PGMi + D-Glycerate-3-phosphate ⇌ E_PGMi_c_3pg  (cytosol)
   Genes: b0755

2. PGMi3
   E_PGMi_c_3pg ⇌ E_PGMi_c_2pg  (cytosol)
   Genes: b0755

3. PGMi2
   E_PGMi_c_2pg ⇌ D-Glycerate-2-phosphate + E_PGMi  (cytosol)
   Genes: b0755